Pathway figure: Tianlongkechuanling Inhibits Pulmonary Fibrosis Through Down-Regulation of Arginase-Ornithine Pathway
Paper: Tianlongkechuanling Inhibits Pulmonary Fibrosis Through Down-Regulation of Arginase-Ornithine Pathway. Lili Zhang, et al. Front Pharmacol. 2021;12:661129. PMC8114272, F5

Caption: PPI network of differentially regulated proteins between the BLM + TL group and BLM group. Different colors represent different functions of genes. Genes with similar functions were grouped together. Metabolic pathways have the largest number of genes.
